Butanoate metabolism in Acinetobacter baumannii AYE
Subsystem of iCN718, a genome-scale metabolic model of Acinetobacter baumannii AYE. It holds 15 reactions and 42 genes.

- D-Malate + NAD+ => CO2 + NADH + Pyruvate in the cytosol. Malate decarboxylating oxidoreductase (decarboxylating) (EC 1.1.1.83), encoded by ABAYE_RS14760.
- (R)-3-Hydroxybutanoate + NAD+ <=> Acetoacetate + H+ + NADH in the cytosol. 3-HYDROXYBUTYRATE-DEHYDROGENASE-RXN (EC 1.1.1.30), encoded by ABAYE_RS09790.
- Acetoacetate + Succinyl-CoA <=> Acetoacetyl-CoA + Succinate in the cytosol. 3-oxoacid CoA-transferase (Succinyl-CoA: acetoacetate) (EC 2.8.3.5), encoded by ABAYE_RS09810 and ABAYE_RS09815.
- Acetoacetyl-CoA + H+ + NADH <=> (S)-3-Hydroxybutanoyl-CoA + NAD+ in the cytosol. 3-hydroxyacyl-CoA dehydrogenase (acetoacetyl-CoA) (EC 1.1.1.35), encoded by ABAYE_RS07455 or ABAYE_RS12385 or ABAYE_RS17245.
- Acetoacetyl-CoA + H+ + NADPH <=> (S)-3-Hydroxybutanoyl-CoA + NADP+ in the cytosol. 3-Hydroxybutanoyl-CoA:NADP+ oxidoreductase (EC 1.1.1.35, 1.1.1.157), encoded by ABAYE_RS11660 or ABAYE_RS11940.
- (S)-3-Hydroxybutanoyl-CoA <=> (R)-3-Hydroxybutyryl-CoA in the cytosol. 3 hydroxyacyl CoA dehydratase  3 hydroxybutanoyl CoA, encoded by ABAYE_RS03685 or ABAYE_RS17245.
- R R 2 3 Butanediol C4H10O2 + NAD+ <=> R Acetoin C4H8O2 + H+ + NADH in the cytosol. R R  butanediol dehydrogenase (EC 1.1.1.4), encoded by ABAYE_RS09960.
- R Acetoin C4H8O2 + NAD+ => Diacetyl C4H6O2 + H+ + NADH in the cytosol. Acetoin dehydrogenase (EC 1.1.1.303), encoded by ABAYE_RS09965.
- R Acetoin C4H8O2 + NADP+ => Diacetyl C4H6O2 + H+ + NADPH in the cytosol. Acetoin dehydrogenase, encoded by ABAYE_RS09965.
- Hydroxymethylglutaryl CoA C27H39N7O20P3S => Acetoacetate + Acetyl-CoA + H+ in the cytosol. HMGL_2, encoded by ABAYE_RS02955 or ABAYE_RS05085 or ABAYE_RS10550 or ABAYE_RS11580 or ABAYE_RS11650 or ABAYE_RS11685 or ABAYE_RS11945 or ABAYE_RS11950 or ABAYE_RS13155 or ABAYE_RS14225 or ABAYE_RS15890 or ABAYE_RS17245 or ABAYE_RS18685 or ABAYE_RS18690.
- 4-Aminobutanal + H2O + NAD+ => 4-Aminobutanoate + 2 H+ + NADH in the cytosol. Aminobutyraldehyde dehydrogenase (EC 1.2.1.19, 1.2.1.3, 1.2.1.-), encoded by ABAYE_RS05595 or ABAYE_RS07685 or ABAYE_RS11785 or ABAYE_RS14150.
- 4-Aminobutanoate + 2-Oxoglutarate <=> L-Glutamate + Succinic semialdehyde in the cytosol. 4-aminobutyrate transaminase (EC 2.6.1.19), encoded by ABAYE_RS01565.
- H2O + NAD+ + Succinic semialdehyde => 2 H+ + NADH + Succinate in the cytosol. Succinate-semialdehyde dehydrogenase (NAD) (EC 1.2.1.16, 1.2.1.24), encoded by gabD [ABAYE_RS01570] or gabD [ABAYE_RS11770] or gabD [ABAYE_RS14730].
- H2O + NADP+ + Succinic semialdehyde => 2 H+ + NADPH + Succinate in the cytosol. Succinate-semialdehyde dehydrogenase (NADP) (EC 1.2.1.79, 1.2.1.16), encoded by gabD [ABAYE_RS01570] or gabD [ABAYE_RS11770] or gabD [ABAYE_RS14730].
- Butanal C4H8O + H+ + NADH <=> 1-Butanol + NAD+ in the cytosol. Butanol synthase (EC 1.1.1.-), encoded by ABAYE_RS00775 or ABAYE_RS01085 or ABAYE_RS02940 or ABAYE_RS07200 or ABAYE_RS12975 or ABAYE_RS13055 or ABAYE_RS13080 or ABAYE_RS13105 or ABAYE_RS14190 or ABAYE_RS15895 or ABAYE_RS16800.

Genes: ABAYE_RS14760, gabD, ABAYE_RS07455, ABAYE_RS12385, ABAYE_RS17245, ABAYE_RS01565, ABAYE_RS09790, ABAYE_RS11660, ABAYE_RS11940, ABAYE_RS09960, ABAYE_RS09965, ABAYE_RS09810, ABAYE_RS09815, ABAYE_RS03685, ABAYE_RS02955, ABAYE_RS05085, ABAYE_RS10550, ABAYE_RS11580, ABAYE_RS11650, ABAYE_RS11685, ABAYE_RS11945, ABAYE_RS11950, ABAYE_RS13155, ABAYE_RS14225, ABAYE_RS15890, ABAYE_RS18685, ABAYE_RS18690, ABAYE_RS05595, ABAYE_RS07685, ABAYE_RS11785, ABAYE_RS14150, ABAYE_RS00775, ABAYE_RS01085, ABAYE_RS02940, ABAYE_RS07200, ABAYE_RS12975, ABAYE_RS13055, ABAYE_RS13080, ABAYE_RS13105, ABAYE_RS14190, ABAYE_RS15895, ABAYE_RS16800